Reaction: an N(1)-methylpseudouridine in rRNA (MNXM1090335) + S-adenosyl-L-homocysteine (MNXM1102167) = a pseudouridine in rRNA (MNXM1090784) + S-adenosyl-L-methionine (MNXM1363767)
Not balanced or not checked.
Compounds:
- an N(1)-methylpseudouridine in rRNA (MNXM1090335; rheaG:11634)
- S-adenosyl-L-homocysteine (MNXM1102167; chebi:57856), C14H20N6O5S, charge 0, SMILES NC1=NC=NC2=C1N=CN2[C@@H]1O[C@H](CSCC[C@H]([NH3+])C(=O)[O-])[C@@H](O)[C@H]1O
- a pseudouridine in rRNA (MNXM1090784; rheaG:13933)
- S-adenosyl-L-methionine (MNXM1363767; chebi:59789), C15H23N6O5S, charge 1, SMILES C[S+](CC[C@H]([NH3+])C(=O)[O-])C[C@H]1O[C@@H](N2C=NC3=C2N=CN=C3N)[C@H](O)[C@@H]1O

The same reaction in each source database:
- Rhea: a pseudouridine in rRNA + S-adenosyl-L-methionine = an N(1)-methylpseudouridine in rRNA + S-adenosyl-L-homocysteine + H(+)

Names: rRNA small subunit pseudouridine methyltransferase Nep1
EC numbers: 2.1.1.260 (rRNA small subunit pseudouridine methyltransferase Nep1)
Source identifiers: Rhea 46696
MetaNetX MNXR168923
